alpha-terthienyl
Trichoplusia ni, Comparative Toxicogenomics Database, MeSH C019101

Effects on cell and tissue processes:
- alpha-terthienyl results in increased negative regulation of mitotic cell cycle, in Cell Line (PMID 20014764)
